mucin core 3 and core 4 O-glycosylation

Source: MetaCyc pathway diagram

Identifier: PWY-7435

Processes:
1. UDP-N-acetyl-α-D-galactosamine + a [glycoprotein]-(L-serine/L-threonine) => UDP + H+ + an N-acetyl-α-D-galactosalaminyl-[glycoprotein]
   catalysed by: polypeptide N-acetylgalactosaminyltransferase 1 [membrane]
2. UDP-N-acetyl-α-D-glucosamine + an N-acetyl-α-D-galactosalaminyl-[glycoprotein] => H+ + core 3 + UDP
   catalysed by: mucin core 3 beta 3-GlcNAc-transferase [membrane] (needs or is activated by Mn2+ [membrane]) (inhibited by Co2+ [membrane])
3. UDP-N-acetyl-α-D-glucosamine + core 3 => core 4 + H+ + UDP
   catalysed by: β-1,3-galactosyl-O-glycosyl-glycoprotein β-1,6-N-acetylglucosaminyltransferase 3 [membrane]; mucin core 4 beta 6-GlcNAc-transferase
